EC 1.14.11.44: (R)-dichlorprop dioxygenase (2-oxoglutarate) (BRENDA)
Synonyms: (R)-phenoxypropionate/alpha-ketoglutarate-dioxygenase, 2-oxoglutarate-dependent (R)-dichlorprop dioxygenase, AAD-1, alpha-ketoglutarate-dependent (R)-dichlorprop dioxygenase, ariloxyalkanoate-dioxygenase-1, RdpA

Protein in Sphingobium herbicidovorans: rdpA (Q8KSC8) [Müller 2006a, Paulin 2010, Müller 2006b, Queiroz 2014]
Natural substrates and products in Sphingobium herbicidovorans: (R)-(2,4-dichlorophenoxy)propanoate + 2-oxoglutarate + O2 -> 2,4-dichlorophenol + pyruvate + succinate + CO2 (i.e. (R)-dichlorprop, the enzyme is involved in the degradation of phenoxyalkanoic acid herbicides in Sphingomonas herbicidovorans MH) [Müller 2006a]; (R)-2-(4-chloro-2-methylphenoxy)propanoate + 2-oxoglutarate + O2 -> 4-chloro-2-methylphenol + pyruvate + succinate + CO2 (i.e. (R)-mecoprop, the enzyme is involved in the degradation of phenoxyalkanoic acid herbicides in Sphingomonas herbicidovorans MH) [Müller 2006a]; (R)-(2,4-dichlorophenoxy)propanoate + 2-oxoglutarate + O2 -> 2,4-dichlorophenol + pyruvate + succinate + CO2 (the enzyme catalyzes the initial step of microbial degradation of the chiral herbicide (R,S)-2-(2,4-dichlorophenoxy)propionate (R,S-dichlorprop)) [Paulin 2010]; (R)-2-(4-chloro-2-methylphenoxy)propanoate + 2-oxoglutarate + O2 -> 4-chloro-2-methylphenol + pyruvate + succinate + CO2 [Queiroz 2014]
Substrates and products in Sphingobium herbicidovorans: (R)-(2,4-dichlorophenoxy)propanoate + 2-oxoglutarate + O2 -> 2,4-dichlorophenol + pyruvate + succinate + CO2 (i.e. (R)-dichlorprop. RdpA exclusively transforms the (R)-enantiomer of dichlorprop) [Müller 2006a, Müller 2006b]; (R)-2-(4-chloro-2-methylphenoxy)propanoate + 2-oxoglutarate + O2 -> 4-chloro-2-methylphenol + pyruvate + succinate + CO2 (i.e. (R)-mecoprop. RdpA exclusively transforms the (R)-enantiomer of mecoprop. The enzyme is specific for 2-oxoglutarate. Low levels of activity (1.9%) in presence of 2-oxoadipate. No activity with oxaloacetate, 2-oxobutyrate, and 2-oxovalerate) [Müller 2006a]; (R)-(2,4-dichlorophenoxy)propanoate + 2-oxoglutarate + O2 -> 2,4-dichlorophenol + pyruvate + succinate + CO2 (i.e. (R)-dichlorprop) [Paulin 2010]; (R)-2-(4-chloro-2-methylphenoxy)propanoate + 2-oxoglutarate + O2 -> 4-chloro-2-methylphenol + pyruvate + succinate + CO2 (i.e. (R)-mecoprop. RdpA exclusively transforms the (R)-enantiomer of mecoprop) [Müller 2006b]; construction of homology models of SdpA and RdpA from Sphingomonas herbicidovorans MH and the use of docking to identify residues likely to be involved in herbicide binding [Müller 2006b]
Metals and ions in Sphingobium herbicidovorans: Fe2+ (ferrous iron is necessary for activity of the enzyme, and other divalent cations could not replace it) [Müller 2006a]
Activators (+) in Sphingobium herbicidovorans: ascorbate (slightly reduced activity in the absence of ascorbate) [Müller 2006a]
Inhibitors (-) in Sphingobium herbicidovorans: (S)-2-(4-chloro-2-methylphenoxy)propanoate (Q93A variant retains 60% of wild-type enzyme activity, but this drops to 35% when the racemate is provided, suggesting that Gln93 prevents the incorrect enantiomer from binding to and inhibiting the enzyme) [Müller 2006b]
KM in Sphingobium herbicidovorans: 0.003 mM for 2-oxoglutarate (pH 6.8, 30°C) [Müller 2006a]; 0.099 mM for (R)-2-(4-chloro-2-methylphenoxy)propanoate (pH 6.8, 30°C) [Müller 2006a]; 0.164 mM for (R)-(2,4-dichlorophenoxy)propanoate (pH 6.8, 30°C) [Müller 2006a]; 0.108 mM for (R)-2-(4-chloro-2-methylphenoxy)propanoate (pH 6.8, 30°C, mutant enzyme F171A) [Müller 2006b]; 0.38 mM for (R)-2-(4-chloro-2-methylphenoxy)propanoate (pH 6.8, 30°C, wild-type enzyme) [Müller 2006b]; 0.438 mM for (R)-2-(4-chloro-2-methylphenoxy)propanoate (pH 6.8, 30°C, mutant enzyme F171Q) [Müller 2006b]; 1.55 mM for (R)-2-(4-chloro-2-methylphenoxy)propanoate (pH 6.8, 30°C, mutant enzyme R285A) [Müller 2006b]; 2.3 mM for (R)-2-(4-chloro-2-methylphenoxy)propanoate (pH 6.8, 30°C, mutant enzyme V80A) [Müller 2006b]; 2.8 mM for (R)-2-(4-chloro-2-methylphenoxy)propanoate (pH 6.8, 30°C, mutant enzyme Q93A) [Müller 2006b]; 8.9 mM for (R)-2-(4-chloro-2-methylphenoxy)propanoate (pH 6.8, 30°C, mutant enzyme I106A) [Müller 2006b]
kcat in Sphingobium herbicidovorans: 0.87 s-1 for (R)-2-(4-chloro-2-methylphenoxy)propanoate (pH 6.8, 30°C, mutant enzyme R285A) [Müller 2006b]; 2.9 s-1 for (R)-2-(4-chloro-2-methylphenoxy)propanoate (pH 6.8, 30°C, mutant enzyme F171A) [Müller 2006b]; 3.38 s-1 for (R)-2-(4-chloro-2-methylphenoxy)propanoate (pH 6.8, 30°C, mutant enzyme F171Q) [Müller 2006b]; 4 s-1 for (R)-2-(4-chloro-2-methylphenoxy)propanoate (pH 6.8, 30°C, mutant enzyme I106A) [Müller 2006b]; 4.13 s-1 for (R)-2-(4-chloro-2-methylphenoxy)propanoate (pH 6.8, 30°C, mutant enzyme V80A) [Müller 2006b]; 4.2 s-1 for (R)-2-(4-chloro-2-methylphenoxy)propanoate (pH 6.8, 30°C, wild-type enzyme) [Müller 2006b]; 4.33 s-1 for (R)-2-(4-chloro-2-methylphenoxy)propanoate (pH 6.8, 30°C, mutant enzyme Q93A) [Müller 2006b]
kcat/KM in Sphingobium herbicidovorans: 0.45 mM-1 s-1 for (R)-2-(4-chloro-2-methylphenoxy)propanoate (pH 6.8, 30°C, mutant enzyme I106A) [Müller 2006b]; 0.56 mM-1 s-1 for (R)-2-(4-chloro-2-methylphenoxy)propanoate (pH 6.8, 30°C, mutant enzyme R285A) [Müller 2006b]; 1.55 mM-1 s-1 for (R)-2-(4-chloro-2-methylphenoxy)propanoate (pH 6.8, 30°C, mutant enzyme Q93A) [Müller 2006b]; 1.8 mM-1 s-1 for (R)-2-(4-chloro-2-methylphenoxy)propanoate (pH 6.8, 30°C, mutant enzyme V80A) [Müller 2006b]; 7.7 mM-1 s-1 for (R)-2-(4-chloro-2-methylphenoxy)propanoate (pH 6.8, 30°C, mutant enzyme F171Q) [Müller 2006b]; 11 mM-1 s-1 for (R)-2-(4-chloro-2-methylphenoxy)propanoate (pH 6.8, 30°C, wild-type enzyme) [Müller 2006b]; 26.9 mM-1 s-1 for (R)-2-(4-chloro-2-methylphenoxy)propanoate (pH 6.8, 30°C, mutant enzyme F171A) [Müller 2006b]
Function in Sphingobium herbicidovorans: physiological function (the enzyme is involved in the degradation of phenoxyalkanoic acid herbicides in Sphingomonas herbicidovorans MH) [Müller 2006a]
Expression in Sphingobium herbicidovorans: up-regulated (rdpA and sdpA gene expression is constitutive at a basal level but is induced in response to (R,S)-dichlorprop degradation under in situ conditions) [Paulin 2010]
Variants in Sphingobium herbicidovorans: F171A (exhibits about 70% of wild-type enzyme activity with (R)-2-(4-chloro-2-methylphenoxy)propanoate. kcat/Km is 245% compared to the wild-type value) [Müller 2006b]; F171Q (exhibits about 70% of wild-type enzyme activity with (R)-2-(4-chloro-2-methylphenoxy)propanoate. kcat/Km is 70% compared to the wild-type value) [Müller 2006b]; I106A (exhibits about 30% of wild-type enzyme activity with (R)-2-(4-chloro-2-methylphenoxy)propanoate. kcat/Km is 5% compared to the wild-type value) [Müller 2006b]; I106G/G107I (exhibits 0.7% of wild-type enzyme activity with (R)-2-(4-chloro-2-methylphenoxy)propanoate) [Müller 2006b]; I106G/G107N (exhibits 8.7% of wild-type enzyme activity with (R)-2-(4-chloro-2-methylphenoxy)propanoate) [Müller 2006b]; L83A (exhibits about 10% of wild-type enzyme activity with (R)-2-(4-chloro-2-methylphenoxy)propanoate) [Müller 2006b]; Q93A (exhibits about 60% of wild-type enzyme activity with (R)-2-(4-chloro-2-methylphenoxy)propanoate. kcat/Km is 14% compared to the wild-type value) [Müller 2006b]; R285A (exhibits 14.8% of wild-type enzyme activity with (R)-2-(4-chloro-2-methylphenoxy)propanoate. kcat/Km is 5% compared to the wild-type value) [Müller 2006b]; R285A (exhibits about 10% of wild-type enzyme activity with (R)-2-(4-chloro-2-methylphenoxy)propanoate) [Müller 2006b]; V80A (exhibits about 60% of wild-type enzyme activity with (R)-2-(4-chloro-2-methylphenoxy)propanoate. kcat/Km is 17% compared to the wild-type value) [Müller 2006b]; Y221A (exhibits 5.2% of wild-type enzyme activity with (R)-2-(4-chloro-2-methylphenoxy)propanoate) [Müller 2006b]; Y221A (exhibits about 10% of wild-type enzyme activity with (R)-2-(4-chloro-2-methylphenoxy)propanoate) [Müller 2006b]
Subunits in Sphingobium herbicidovorans: trimer (3 * 36000, SDs-PAGE) [Müller 2006a]; trimer (3 * 34900, calculated from sequence) [Müller 2006a]
Molecular weight in Sphingobium herbicidovorans: 34900 Da (3 * 34900, calculated from sequence) [Müller 2006a]; 36000 Da (3 * 36000, SDs-PAGE) [Müller 2006a]; 104000 Da (gel filtration) [Müller 2006a]
pH optimum in Sphingobium herbicidovorans: 6.5 [Müller 2006a]; 6.8 (assay at) [Müller 2006b]
pH range in Sphingobium herbicidovorans: 6-7.5 (pH 6.0: about 60% of maximal activity, pH 7.5: about 55% of maximal activity) [Müller 2006a]
Temperature optimum in Sphingobium herbicidovorans: 30 °C (assay at) [Müller 2006b]
Thermal stability in Sphingobium herbicidovorans: 20-55 °C (stable) [Müller 2006a]; 22 °C (stable for up to 7 days) [Müller 2006a]
Stability in Sphingobium herbicidovorans: inactivated by several freezing and thawing cycles [Müller 2006a]
Storage in Sphingobium herbicidovorans: 4°C, stable for up to 8 weeks [Müller 2006a]
Cloning in Sphingobium herbicidovorans: expressed as His6-tagged fusion protein from Escherichia coli BL21(DE3)(pLysS) [Müller 2006a]; expression of rdpA in Delftia acidovorans [Paulin 2010]; expressed in Zea mays [Queiroz 2014]
Names used in Sphingobium herbicidovorans: 2-oxoglutarate-dependent (R)-dichlorprop dioxygenase [Müller 2006a]; alpha-ketoglutarate-dependent (R)-dichlorprop dioxygenase [Müller 2006a]; RdpA [Müller 2006a, Paulin 2010, Müller 2006b, Queiroz 2014]; AAD-1 [Queiroz 2014]; ariloxyalkanoate-dioxygenase-1 [Queiroz 2014]

Protein in Delftia acidovorans: rdpA (P83310) [Westendorf 2002]
Natural substrates and products in Delftia acidovorans: (R)-(2,4-dichlorophenoxy)propanoate + 2-oxoglutarate + O2 -> 2,4-dichlorophenol + pyruvate + succinate + CO2 (i.e. (R)-dichlorprop, the enzyme is involved in degrading the chiral herbicides (RS)-2-(2,4-dichlorophenoxy)propionate (dichlorprop) and (RS)-2-(4-chloro-2-methylphenoxy)propionate (mecoprop). RdpA is highly specific for the cleavage of the R-configuration of dichlorprop and mecoprop) [Westendorf 2002]; (R)-2-(4-chloro-2-methylphenoxy)propanoate + 2-oxoglutarate + O2 -> 4-chloro-2-methylphenol + pyruvate + succinate + CO2 (i.e. (R)-mecoprop, the enzyme is involved in degrading the chiral herbicides (RS)-2-(2,4-dichlorophenoxy)propionate (dichlorprop) and (RS)-2-(4-chloro-2-methylphenoxy)propionate (mecoprop). RdpA is highly specific for the cleavage of the R-configuration of dichlorprop and mecoprop) [Westendorf 2002]
Subunits in Delftia acidovorans: trimer (3 * 36000, SDs-PAGE) [Westendorf 2002]
Molecular weight in Delftia acidovorans: 36000 Da (3 * 36000, SDs-PAGE) [Westendorf 2002]; 108000 Da (gel filtration) [Westendorf 2002]
pI in Delftia acidovorans: 5.8-5.9 (isoelectric focusing) [Westendorf 2002]
Names used in Delftia acidovorans: (R)-phenoxypropionate/alpha-ketoglutarate-dioxygenase [Westendorf 2002]; RdpA [Westendorf 2002]

Protein in Delftia acidovorans MC1: rdpA (P83310) [Westendorf 2002]
Natural substrates and products in Delftia acidovorans MC1: (R)-(2,4-dichlorophenoxy)propanoate + 2-oxoglutarate + O2 -> 2,4-dichlorophenol + pyruvate + succinate + CO2 (i.e. (R)-dichlorprop, the enzyme is involved in degrading the chiral herbicides (RS)-2-(2,4-dichlorophenoxy)propionate (dichlorprop) and (RS)-2-(4-chloro-2-methylphenoxy)propionate (mecoprop). RdpA is highly specific for the cleavage of the R-configuration of dichlorprop and mecoprop) [Westendorf 2002]; (R)-2-(4-chloro-2-methylphenoxy)propanoate + 2-oxoglutarate + O2 -> 4-chloro-2-methylphenol + pyruvate + succinate + CO2 (i.e. (R)-mecoprop, the enzyme is involved in degrading the chiral herbicides (RS)-2-(2,4-dichlorophenoxy)propionate (dichlorprop) and (RS)-2-(4-chloro-2-methylphenoxy)propionate (mecoprop). RdpA is highly specific for the cleavage of the R-configuration of dichlorprop and mecoprop) [Westendorf 2002]

Protein in Sphingobium herbicidovorans MH: rdpA (Q8KSC8) [Queiroz 2014]
Natural substrates and products in Sphingobium herbicidovorans MH: (R)-2-(4-chloro-2-methylphenoxy)propanoate + 2-oxoglutarate + O2 -> 4-chloro-2-methylphenol + pyruvate + succinate + CO2 [Queiroz 2014]

References:
[Müller 2006a] Müller, T.A.; Fleischmann, T.; van der Meer, J.R.; Kohler, H.P. Purification and characterization of two enantioselective alpha-ketoglutarate-dependent dioxygenases, RdpA and SdpA, from Sphingomonas herbicidovorans MH (2006), Appl. Environ. Microbiol., 72, 4853-4861.
[Paulin 2010] Paulin, M.M.; Nicolaisen, M.H.; Sorensen, J. Abundance and expression of enantioselective rdpA and sdpA dioxygenase genes during degradation of the racemic herbicide (R,S)-2-(2,4-dichlorophenoxy)propionate in soil (2010), Appl. Environ. Microbiol., 76, 2873-2883.
[Westendorf 2002] Westendorf, A.; Benndorf, D.; Müller, R.H.; Babel, W. The two enantiospecific dichlorprop/alpha-ketoglutarate-dioxygenases from Delftia acidovorans MC1 - protein and sequence data of RdpA and SdpA (2002), Microbiol. Res., 157, 317-322.
[Müller 2006b] Müller, T.A.; Zavodszky, M.I.; Feig, M.; Kuhn, L.A.; Hausinger, R.P. Structural basis for the enantiospecificities of R- and S-specific phenoxypropionate/alpha-ketoglutarate dioxygenases (2006), Protein Sci., 15, 1356-1368.
[Queiroz 2014] Queiroz, A.; Vidal, R. The development of dichlorophenoxyacetate herbicide tolerant crops Literature review (2014), Planta Daninha, 32, 649-654 .